E3 ubiquitin ligase: ORTH3 (zinc finger (C3HC4-type RING finger) family protein)
Species: Arabidopsis thaliana
Database: UbiBrowser, known E3 ligase substrates
Description: E3 family: RING

Substrates (2):
- CMT3 (chromomethylase 3): We demonstrate that VIM5 is a ubiquitin E3 ligase and directly targets DNA methyltransferases MET1 and CMT3 for degradation by the ubiquitin 26S proteasome proteolytic pathway; PMID 32769133
- MET1 (methyltransferase 1): We demonstrate that VIM5 is a ubiquitin E3 ligase and directly targets DNA methyltransferases MET1 and CMT3 for degradation by the ubiquitin 26S proteasome proteolytic pathway; PMID 32769133
